Organism: Homo sapiens

Regulation collected from pathway and interaction resources:
- ESR1 (Estrogen receptor) regulates transcription of [this gene product] [HTRIdb; PMID 18414489]
- Binding partners, no direction known: H4C6 [DIP, HINT; PMID 25619998]

Intercellular roles and location: intracellular

Target: NAA40
Identifier: Q86UY6
Protein name: N-alpha-acetyltransferase 40